DDX11: pathway-derived functional interactions
Reactome functional interaction network. Organism: Homo sapiens.

- DDX11 is acted on by [expression control] E2F4, RAD21, SMC3.